OptFlux repository model Arabidopsis_core_model: methionine synthesis, threonine synthesis
Organism: Arabidopsis thaliana
3 reactions and 4 genes.

1. H-Ser dehydrogenase (HSerDHNADP_h), EC 1.1.1.3
   H+, proton + NADPH + Aspartate 4-semialdehyde → NADP+ + Homoserine  (chloroplast)
   Genes: 4*(AK-HSDH I AK-HSDH II)

2. H-Ser kinase (HSerK_h), EC 2.7.1.39
   ATP + Homoserine → H+, proton + ADP + O-Phosphohomoserine  (chloroplast)
   Genes: HSK

3. H-Ser dehydrogenase (HSerDHNAD_h), EC 1.1.1.3
   H+, proton + NADH + Aspartate 4-semialdehyde → NAD+ + Homoserine  (chloroplast)
   Genes: 4*(AK-HSDH I AK-HSDH II)

Genes: 4*, AK-HSDH I, AK-HSDH II, HSK